The process of target protein degeneration by UPS in eukaryotic cells (a) and mechanism of MG132 activate Nrf2/Keap1-ARE signaling pathway (b)
Preventive and Therapeutic Effects of MG132 by Activating Nrf2-ARE Signaling Pathway on Oxidative Stress-Induced Cardiovascular and Renal Injury. Wenpeng Cui, et al. Oxid Med Cell Longev. 2013;2013:306073. PMC3606804, F2

The process of target protein degeneration by UPS in eukaryotic cells (a) and mechanism of MG132 activate Nrf2/Keap1-ARE signaling pathway (b). Abbreviations: ARE: antioxidant-responsive element; Cys: cysteine; E1: ubiquitin-activating; E2: ubiquitin-conjugating; E3: ubiquitin-ligase; Keap1: Kelch-like ECH-associated protein 1; Nrf2: E2-related factor 2; Ub: ubiquitin.
